MNXR113424: beta-D-glucoside glucohydrolase

Reaction: beta-D-glucose (MNXM1364060) + (2R)-2-hydroxy-2-methylbutanenitrile (MNXM726885) = Lotaustralin (MNXM727347) + H2O (WATER)
Mass and charge balanced.
Compounds:
- beta-D-glucose (MNXM1364060; chebi:15903), C6H12O6, charge 0, SMILES OC[C@H]1O[C@@H](O)[C@H](O)[C@@H](O)[C@@H]1O
- (2R)-2-hydroxy-2-methylbutanenitrile (MNXM726885; chebi:60908), C5H9NO, charge 0, SMILES CC[C@@](C)(O)C#N
- Lotaustralin (MNXM727347; chebi:6542), C11H19NO6, charge 0, SMILES CC[C@](C)(C#N)O[C@@H]1O[C@H](CO)[C@@H](O)[C@H](O)[C@H]1O
- H2O (WATER; mnx:WATER), H2O, charge 0, SMILES [H]O[H]
EC numbers: 3.2.1.21 (beta-glucosidase)

The same reaction in each source database:
- KEGG R10039 (beta-D-glucoside glucohydrolase): Lotaustralin + H2O <=> (2R)-2-Hydroxy-2-methylbutanenitrile + beta-D-Glucose
- ModelSEED rxn25763 (RXN-9674.c): H2O + Lotaustralin = beta-D-Glucose + (2R)-2-Hydroxy-2-methylbutanenitrile
- ModelSEED rxn28489 (RXN-9674.r): H2O + Lotaustralin = beta-D-Glucose + (2R)-2-Hydroxy-2-methylbutanenitrile
